Pathway figure: Mechanistic illustration of the role of F
Paper: Is Fusobacterium nucleatum the key mediator between oral infections and systemic diseases? Mechanistic insights and therapeutic implications. Gautham Siddarth Ragunagam, et al. Gut Microbes. 2026 Jun 30;18(1). PMC13327354, F4

Caption: Mechanistic illustration of the role of F. nucleatum in adverse pregnancy outcomes: The adhesin FadA on F. nucleatum interacts with VE-cadherin on endothelial cells, disrupting adherens junctions and increasing endothelial permeability, thereby facilitating the bacterial translocation into placental tissues. Furthermore, Fap2 interaction with Galβ1-3GalNAc enhances adhesion to trophoblasts and results in the activation of TLR4-MyD88-NF-κB signaling pathway and the upregulation of proinflammatory cytokines such as IL-1β, IL-6, TNF-α, and chemokines. These inflammatory responses promote uterine contractility, leading to PTB, while also inducing thrombosis, tissue necrosis, and impaired maternal–fetal oxygen exchange, contributing to fetal death. In addition, LPS-mediated TLR4 activation results in increased IL-6, TNF-α, and endothelin-1 levels, causing oxidative stress, vasoconstriction, and reduced nitric oxide bioavailability, thereby leading to endothelial dysfunction and PE
